# Sideroflexin (Sideroflexin FSF1, FSF1, UniProt Q12029)

Organism: Saccharomyces cerevisiae S288C

## Function
Mitochondrial amino-acid transporter that mediates transport of serine into mitochondria.

## Transport
L-Serine: Cytosol => Mitochondrion; transporter in Mitochondrial Inner Membrane